Kinetic measurements of one enzymatic reaction
Homo sapiens: iodotyrosine deiodinase (EC 1.21.1.1), IYD (Q6PHW0). Source: Active Site Binding Is Not Sufficient for Reductive Deiodination by Iodotyrosine Deiodinase (PMID 28157283).
  - forward direction

Reaction: 2-Iodophenol + hIYD-FMN <-> Enzyme-ligand complex (SABIO-RK)